TMPRSS6 (transmembrane serine protease 6)
Homo sapiens, CollecTRI2

Regulator class: other regulator or complex
Content: signed links from curated resources and from text mining of abstracts (ExTRI2); counts in brackets are statements of an increase or a decrease

Activated targets (1):
- BMP6 (bone morphogenetic protein 6): GOA; PMID 25860887

Repressed targets (1):
- TFRC (transferrin receptor): GOA
